Category: ADAM metallopeptidase domain containing
Organism: Homo sapiens
Source: HGNC, mainclass

Members (21):
ADAM10, ADAM11, ADAM12, ADAM15, ADAM17, ADAM18, ADAM19, ADAM2, ADAM20, ADAM21, ADAM22, ADAM23, ADAM28, ADAM29, ADAM30, ADAM32, ADAM33, ADAM5, ADAM7, ADAM8, ADAM9